Protein lipoylation via endogenous pathway in Staphylococcus aureus (strain NCTC 8325 / PS 47)

Class: Protein modification

Sub-pathway: protein N(6)-(lipoyl)lysine from octanoyl-[acyl-carrier-protein]
Member: Lipoyl synthase, gene lipA (SAOUHSC_00861), UniProt Q2FZX4, EC 2.8.1.8
  [[Fe-S] cluster scaffold protein carrying a second [4Fe-4S](2+) cluster] + N(6)-octanoyl-L-lysyl-[protein] + 2 oxidized [2Fe-2S]-[ferredoxin] + 2 S-adenosyl-L-methionine + 4 H(+) = [[Fe-S] cluster scaffold protein] + N(6)-[(R)-dihydrolipoyl]-L-lysyl-[protein] + 4 Fe(3+) + 2 hydrogen sulfide + 2 5'-deoxyadenosine + 2 L-methionine + 2 reduced [2Fe-2S]-[ferredoxin] [RHEA:16585]
  Cofactors: [4Fe-4S] cluster
  Location: Cytoplasm
  Function: Catalyzes the radical-mediated insertion of two sulfur atoms into the C-6 and C-8 positions of the octanoyl moiety bound to the lipoyl domains of lipoate-dependent enzymes, thereby converting the octanoylated domains into lipoylated derivatives.
  Evidence for the pathway: by sequence model
Member: Octanoyl-[GcvH]:protein N-octanoyltransferase, gene lipL (SAOUHSC_00575), UniProt Q2G0I9, EC 2.3.1.204
  N(6)-octanoyl-L-lysyl-[glycine-cleavage complex H protein] + L-lysyl-[lipoyl-carrier protein] = N(6)-octanoyl-L-lysyl-[lipoyl-carrier protein] + L-lysyl-[glycine-cleavage complex H protein] [RHEA:20213]
  Evidence for the pathway: by sequence model
Member: Octanoyltransferase LipM, gene lipM (SAOUHSC_01629), UniProt Q2FY37, EC 2.3.1.181
  octanoyl-[ACP] + L-lysyl-[protein] = N(6)-octanoyl-L-lysyl-[protein] + holo-[ACP] + H(+) [RHEA:17665]
  Function: Catalyzes the transfer of endogenously produced octanoic acid from octanoyl-acyl-carrier-protein onto the lipoyl domain of GcvH, an intermediate carrier during protein lipoylation.
  Evidence for the pathway: by sequence model
